Organism: Chromobacterium violaceum (strain ATCC 12472 / DSM 30191 / JCM 1249 / CCUG 213 / NBRC 12614 / NCIMB 9131 / NCTC 9757 / MK)

Sub-pathway: 2-hydroxy-3-oxobutyl phosphate from D-ribulose 5-phosphate
Step 1 of 1: 3,4-dihydroxy-2-butanone 4-phosphate synthase, gene ribB (CV_4216), UniProt Q7NQC4, EC 4.1.99.12
  D-ribulose 5-phosphate = (2S)-2-hydroxy-3-oxobutyl phosphate + formate + H(+) [RHEA:18457]
  Cofactors: Mg(2+), Mn(2+)
  Function: Catalyzes the conversion of D-ribulose 5-phosphate to formate and 3,4-dihydroxy-2-butanone 4-phosphate.
  Evidence for the pathway: by sequence model

Sub-pathway: riboflavin from 2-hydroxy-3-oxobutyl phosphate and 5-amino-6-(D-ribitylamino)uracil
Step 1 of 2: 6,7-dimethyl-8-ribityllumazine synthase, gene ribH (CV_2390), UniProt Q7NVF3, EC 2.5.1.78
  (2S)-2-hydroxy-3-oxobutyl phosphate + 5-amino-6-(D-ribitylamino)uracil = 6,7-dimethyl-8-(1-D-ribityl)lumazine + phosphate + 2 H2O + H(+) [RHEA:26152]
  Function: Catalyzes the formation of 6,7-dimethyl-8-ribityllumazine by condensation of 5-amino-6-(D-ribitylamino)uracil with 3,4-dihydroxy-2-butanone 4-phosphate. This is the penultimate step in the biosynthesis of riboflavin.
  Evidence for the pathway: by sequence model

Pathway: riboflavin biosynthesis (cofactor biosynthesis) in Chromobacterium violaceum (strain ATCC 12472 / DSM 30191 / JCM 1249 / CCUG 213 / NBRC 12614 / NCIMB 9131 / NCTC 9757 / MK).
